Type: synthetic organic, approved drug

Targets:
1. β1-adrenoceptor [ADRB1] (agonist; pKi 5.4-5.8; human; PMID 14730417, 20590599, 25324048, 40887869, 31624135)
2. β1-adrenoceptor [ADRB1] (agonist; pEC50 6.8-7.8; human; PMID 20590599, 25324048, 40887869, 31624135)
3. β2-adrenoceptor [ADRB2] (agonist, partial agonist, selective; pKi 6.8-9.6; human; PMID 10531390, 15655528, 14730417, 20590599, 35732075, 25324048, 40887869, 31624135, 23131596)
4. β2-adrenoceptor [ADRB2] (agonist, partial agonist; pEC50 8.2-10.4; human; PMID 20590599, 35732075, 25324048, 16434564, 40887869, 31624135, 15044629)
5. β3-adrenoceptor [ADRB3] (agonist, partial agonist; pKi 5.1-6.3; human; PMID 15655528, 14730417, 21152092, 20590599, 16434564)
6. β3-adrenoceptor [ADRB3] (agonist, partial agonist; pEC50 6.0-7.6; human; PMID 20590599, 22588259, 16434564, 16129733, 23131596, 7557816)

Ligand: salmeterol